Reaction: D-glucarate(2-) (CHEBI:30612) => 5-dehydro-4-deoxy-D-glucarate(2-) (CHEBI:42819) + water (CHEBI:15377)

Mechanism proposal 1 (rating 3 of 3): Delta-Glucarate dehyratase catalyses the dehydration of both D-Glucarate and L-Idarate to form 5-keto-4-deoxyglucarate (KDG) as well as the epimerisation of the two substrates. In the first step, the His 339 residue acts as a general base towards the C5 atom of D-Glucarate, while Lys 207 acts as a general base towards the related epimer L-Idarate. Each residue is associated with a different stereo selective function; Lys 207 acts as an S specific base, while His 339 acts as an R specific base. The enolate anion intermediate is stabilised by hydrogen bonds to residues Lys 205 and Asn 237, as well as interaction with the catalytically essential divalent Mg cation. Both the following steps, the general acid catalysed vinylogous elimination of the 4-OH group from the intermediate, generating an enol intermediate, and the general acid catalysed stereospecific tautomerisation of the enol intermediate to form the KDG product involve the His 339 residue. The use of His 339 in all three partial reactions is a good example of functional economy within enzyme catalysis.
Step 1. His339 abstracts a proton from the carbon alpha to the carbonyl group. ten resulting anion is stabilised through interactions with Mg(II).
Step 2. The negative intermediate collapses to eliminate water, which abstracts a proton from His339.
Chemical components: native state of enzyme regenerated, unimolecular elimination by the conjugate base, dehydration, assisted keto-enol tautomerisation, proton transfer
References: (PMID:11513584); (PMID:10769114); (PMID:9772162); (PMID:23901785)

Catalytic residues:
- Asp235 (Asp235 in PDB 1ec9 chain A, CATH 3.20.20.120): metal ligand
- Glu260 (Glu260 in PDB 1ec9 chain A, CATH 3.20.20.120): metal ligand
- Asn237 (Asn237 in PDB 1ec9 chain A, CATH 3.20.20.120): activator, electrostatic stabiliser
- His339 (His339 in PDB 1ec9 chain A, CATH 3.20.20.120): proton acceptor, proton donor
- Lys205 (Lys205 in PDB 1ec9 chain A, CATH 3.20.20.120): electrostatic stabiliser
- Lys207 (Lys207 in PDB 1ec9 chain A, CATH 3.20.20.120): electrostatic stabiliser
- Asn289 (Asn289 in PDB 1ec9 chain A, CATH 3.20.20.120): metal ligand
- Asp313 (Asp313 in PDB 1ec9 chain A, CATH 3.20.20.120): electrostatic stabiliser, modifies pKa
- Asn341 (Asn341 in PDB 1ec9 chain A, CATH 3.20.20.120): activator

The enzyme is glucarate dehydratase (EC 4.2.1.40), M-CSA entry 451. Reference protein: gudD (P0AES2) of Escherichia coli (strain K12).
Delta-Glucarate dehyratase catalyses the dehydration of both D-glucarate and L-idarate to form 5-keto-4-deoxy-d-glucarate. Enzymes are also known to perform the glucarate to idarate and idarate to glucarate epimerization reactions The enzyme belongs to the mechanistically diverse enolase superfamily, specifically the glucarate dehydratase subgroup (SFLD nomenclature). Enolase enzymes catalyse reactions involving the removal of an alpha proton adjacent to a carboxylate anion.
